Organism: Homo sapiens

Regulation collected from pathway and interaction resources:
1. SYNE1 (Nesprin-1) activates [this complex] [SIGNOR; PMID 24781983]
2. Binding partners, no direction known: HMGB1 [SPIKE; PMID 15014079]; MLH1+PMS1 [SPIKE; PMID 11809883]; MLH1+PMS2 [SPIKE; PMID 16612326]; MUTYH [SPIKE; PMID 11801590]; PCNA [SPIKE; PMID 18326858]

Intercellular roles and location: intracellular

Target: MSH2+MSH6
Identifier: complex of P43246_P52701